MNXR200855: reaction in the MetaNetX namespace

Reaction: fumigatonoid B (MNXM1128838) = fumigatonoid C (MNXM1128839)
Mass and charge balanced.
Compounds:
- fumigatonoid B (MNXM1128838; chebi:167688), C25H36O8, charge 0, SMILES C[C@H]1CC[C@H]2C(C)(C)OC(=O)CC[C@@]23COO[C@@]24O[C@@]13C[C@]2(C)[C@@H](C)[C@H]1C(=O)O[C@]4(C)[C@H]1O
- fumigatonoid C (MNXM1128839; chebi:167689), C25H36O8, charge 0, SMILES C[C@H]1CC[C@H]2C(C)(C)OC(=O)CC[C@@]23CO[C@]24O[C@]5(C)OC(=O)[C@@H]([C@@H]5O)[C@H](C)[C@@]2(C)C[C@]13O4

The same reaction in each source database:
- Rhea 67100: fumigatonoid B = fumigatonoid C
